Relations of Homo sapiens H3C3 in Comparative Toxicogenomics Database, through Pathway Commons

H3C3 is affected by 17beta-estradiol [PMID 21632981]; Lactic Acid [PMID 30851411]; N(alpha)-methyl-L-tryptophan [PMID 31054353]; aflatoxin B1 [PMID 27153756]; all-trans-retinoic acid [PMID 7501971, 17185360, 17428788, 17761849, 17851529, 22879880 and 3 more]; benzo[a]pyrene [PMID 27901495]; cannabidiol [PMID 33244087]; cisplatin [PMID 27594783]; copper(II) sulfate [PMID 19549813]; fenpyroximate [PMID 33512557]; hydroquinone [PMID 23416264]; methylisothiazolinone [PMID 31629900]; nickel atom [PMID 25583101]; paracetamol [PMID 26690555]; pyrimidifen [PMID 33512557]; silicon dioxide [PMID 25351596]; sodium dodecyl sulfate [PMID 31734321]; tebufenpyrad [PMID 33512557]; thifluzamide [PMID 33512557].